Schematic model illustrating cellular mechanisms of MP/NP-induced carcinogenesis
Microplastics and Nanoplastics in Cancer Progression: Biology and Public Health. Richard Ponce-Cusi, et al. Biomedicines. 2026 Jan;14(1). PMC12837682, F3

Schematic model illustrating cellular mechanisms of MP/NP-induced carcinogenesis. MPs penetrate the epithelial barrier and are internalized by host cells, where they initiate a cascade of harmful events. In the oxidative stress pathway, MPs/NPs trigger excessive production of ROS, leading to mitochondrial dysfunction, NF-κB activation, and inflammasome stimulation via NLRP3. In parallel, chronic inflammation arises from DAMP production and TLR4 disruption, promoting the release of proinflammatory cytokines (IL-8, IL-6, TNF-α, IFN-γ, TGF-β) and activation of the STAT pathway, which inhibits apoptosis and supports tumor-promoting signaling. Simultaneously, genotoxic effects emerge as MPs/NPs and ROS reach the nucleus, inducing DNA strand breaks, impairing repair mechanisms, and fostering genomic instability. These converging processes facilitate EMT, cancer cell migration, and ultimately, tumor proliferation. Created in BioRender. Ponce, R. (2025) https://BioRender.com/4szcpqa

Text mining of the figure suggests these Homo sapiens genes: NPS, NLRP3, TLR4
